SEC31A
Organism: Homo sapiens
Identifier: O94979
Protein name: Protein transport protein Sec31A

Regulation collected from pathway and interaction resources:
KLHL12 (Kelch-like protein 12) activates SEC31A [ELM, HINT, SIGNOR; PMID 22358839, 32574548, 27565346, 27716508, 35120648]
ATR (Serine/threonine-protein kinase ATR) acts on SEC31A [SPIKE; PMID 17478428]
CUL3+RBX1+SKP1 complex activates SEC31A [SIGNOR; PMID 22358839]
AR (Androgen receptor) regulates transcription of SEC31A [HTRIdb; PMID 20610535]
FOXP3 (Forkhead box protein P3) regulates transcription of SEC31A [HTRIdb; PMID 20554955]
Binding partners, no direction known: APC [SPIKE; PMID 20936779]; PDCD6 [ELM, HINT, IntAct, Lit-BM-17; PMID 16957052, 17196169, 18256029, 20834162, 25667979, 27716508, 32878247, 35120648, 35271311]; SCYL1 [HINT, IntAct; PMID 32707033, 33961781, 35271311]; SEC13 [DIP, HINT, HPRD, IntAct, Macrophage, SPIKE; PMID 16407955, 19822759, 18692470, 27716508, 33961781, 35271311, 10788476, 11208115]

Intercellular roles and location: intracellular